Target: KLHL29
Organism: Homo sapiens
Identifier: Q96CT2
Protein name: Kelch-like protein 29

Regulation collected from pathway and interaction resources:
1. AR (Androgen receptor) regulates transcription of KLHL29 [HTRIdb; PMID 20610535]
2. FOXP3 (Forkhead box protein P3) regulates transcription of KLHL29 [HTRIdb; PMID 20554955]
3. NR1I2 (Nuclear receptor subfamily 1 group I member 2) induces transcription of KLHL29 [HTRI, HTRIdb, DoRothEA confidence D; PMID 19129222]
4. Binding partners, no direction known: NUDCD3 [HINT, IntAct; PMID 33961781, 25036637]

Intercellular roles and location: intracellular